Operon: dgkA
Organism: Escherichia coli K-12 MG1655
Source: RegulonDB 14.5
Location: 4256637-4257005, forward strand
Promoter sequences: the transcription start is the capital letter

Genes in order:
1. dgkA (b4042): diacylglycerol kinase

Transcription units:
- dgkA, from promoter dgkAp2, start -29 from dgkA, sequence tcatgtttcgcgcggcgctacgcaaacccgaatcatcggatttaacggtacactgatattGacgctcataatgtaaaaagg. Weak evidence, PMID 31964733.
- dgkA, from promoter dgkAp1, start -180 from dgkA, sequence acttgctttttaccaggatgcttaatggtaaattcagtaatttgtagtaaattcgtggccAgccggacataaacgatgtaa; activated by BasR-phosphorylated. Unrated evidence, PMID 31964733.
